EC 3.2.1.31: beta-glucuronidase (BRENDA) (part 2 of 4)
Reaction: a beta-D-glucuronoside + H2O = D-glucuronate + an alcohol

Abou-Haila, A.; Fouquet, J.P.; Tulsiani, D.R.P. Characterization and immunolocalization of beta-D-glucuronidase in mouse testicular germ cells and spermatozoa (1999), Exp. Cell Res., 247, 48-60.
Organisms: Mus musculus
Localisation: acrosome (activity in acrosome and in cytoplasmic droplets. Activity in round spermatids is detected in acrosomal vesicles, activity in elongated spermatids is detected in sickle-shaped acrosome); cytoplasm (activity in acrosome and in cytoplasmic droplets)
Source tissue: germ cell (expresses only the lysosomal form of the enzyme); spermatid (activity in round spermatids is detected in multivesicular bodies and acrosomal vesicles, activity in elongated spermatids is detected in sickle-shaped acrosome and in the residual body); spermatocyte (activity in lysosome-like bodies); spermatozoon (activity in acrosome and in cytoplasmic droplets)

Nakamura, T.; Takagaki, K.; Majima, M.; Kimura, S.; Kubo, K.; Endo, M. A new type of exo-beta-glucuronidase acting only on non-sulfated glycosaminoglycans (1990), J. Biol. Chem., 265, 5390-5397.
Organisms: Oryctolagus cuniculus
Protein: 2 different exo-beta-glucuronidases: a beta-glucuronidase acting on p-nitrophenyl-beta-D-glucuronide and a beta-glucuronidase acting on chondroitin
Substrates and products: (4GlcAbeta1-3GalNAc(4-OSO3-)beta1-)2 + H2O -> D-glucuronate + ? (no activity with enzyme acting on chondroitin, 142% of the activity with (4GlcAbeta1-3GlcNAc1-)2 with the enzyme acting on p-nitrophenyl-beta-D-glucuronide); (4GlcAbeta1-3GalNAc(4-OSO3-)beta1-)3 + H2O -> D-glucuronate + ? (no activity with enzyme acting on chondroitin, 63% of the activity with (4GlcAbeta1-3GlcNAc1-)2 with the enzyme acting on p-nitrophenyl-beta-D-glucuronide); (4GlcAbeta1-3GalNAc(6-OSO3-)beta1-)2 + H2O -> D-glucuronate + ? (no activity with enzyme acting on chondroitin, 50% of the activity with (4GlcAbeta1-3GlcNAc1-)2 with the enzyme acting on p-nitrophenyl-beta-D-glucuronide); (4GlcAbeta1-3GalNAc(6-OSO3-)beta1-)3 + H2O -> D-glucuronate + ? (no activity with enzyme acting on chondroitin, 33% of the activity with (4GlcAbeta1-3GlcNAc1-)2 with the enzyme acting on p-nitrophenyl-beta-D-glucuronide); (4GlcAbeta1-3GalNAcbeta1-)2 + H2O -> D-glucuronate + ? (66% of the activity with (4GlcAbeta1-3GlcNAc1-)2 with the enzyme acting on chondroitin, 90% of the activity with (4GlcAbeta1-3GlcNAc1-)2 with the enzyme acting on p-nitrophenyl-beta-D-glucuronide); (4GlcAbeta1-3GalNAcbeta1-)3 + H2O -> D-glucuronate + ? (56% of the activity with (4GlcAbeta1-3GlcNAc1-)2 with the enzyme acting on chondroitin, 71% of the activity with (4GlcAbeta1-3GlcNAc1-)2 with the enzyme acting on p-nitrophenyl-beta-D-glucuronide); (4GlcAbeta1-3GlcNAcbeta1-)3 + H2O -> D-glucuronate + ? (81% of the activity with (4GlcAbeta1-3GlcNAc1-)2 with the enzyme acting on chondroitin, 73% of the activity with (4GlcAbeta1-3GlcNAc1-)2 with the enzyme acting on p-nitrophenyl-beta-D-glucuronide); chondroitin + H2O -> D-glucuronate + ? (MW 3500 Da: 23% of the activity with (4GlcAbeta1-3GlcNAc1-)2 with the enzyme acting on chondroitin, 41% of the activity with (4GlcAbeta1-3GlcNAc1-)2 with the enzyme acting on p-nitrophenyl-beta-D-glucuronide. MW 8000 Da: 11% of the activity with (4GlcAbeta1-3GlcNAc1-)2 with the enzyme acting on chondroitin, 28% of the activity with (4GlcAbeta1-3GlcNAc1-)2 with the enzyme acting on p-nitrophenyl-beta-D-glucuronide. MW 15000 Da: 6% of the activity with (4GlcAbeta1-3GlcNAc1-)2 with the enzyme acting on chondroitin, 9% of the activity with (4GlcAbeta1-3GlcNAc1-)2 with the enzyme acting on p-nitrophenyl-beta-D-glucuronide); GlcAbeta1-3GalNAc(4-OSO3-) + H2O -> D-glucuronate + N-acetylamino-beta-D-galactopyranose 4-sulfate (no activity with enzyme acting on chondroitin, 4% of the activity with (4GlcAbeta1-3GlcNAc1-)2 with the enzyme acting on p-nitrophenyl-beta-D-glucuronide); no activity with enzyme acting on chondroitin: N-acetylhyalobiuronic acid, N-acetylchondrosine, (4GlcAbeta1-3GalNAc(4-OSO3-)beta1-)3, (4GlcAbeta1-3GalNAc(4-OSO3-)beta1-)2, GlcAbeta1-3galNAc(4-OSO3-), (4GlcAbeta1-3GalNAc(6-OSO3-)beta1-)3, (4GlcAbeta1-3GalNAc(6-OSO3-)beta1-)2. No activity with enzyme acting on p-nitrophenyl-beta-D-glucuronide: N-acetylhyalobiuronic acid, N-acetylchondrosine; p-nitrophenyl-beta-D-glucuronide + H2O -> D-glucuronate + ? (1% of the activity with (4GlcAbeta1-3GlcNAc1-)2 with the enzyme acting on chondroitin, 192% of the activity with (4GlcAbeta1-3GlcNAc1-)2 with the enzyme acting on p-nitrophenyl-beta-D-glucuronide)
Metals and ions: NaCl (below 0.075 M the activity of beta-glucuronidase acting on chondroitin is increased with increasing NaCl concentrations.The activity of beta-glucuronidase acting on p-nitrophenyl-beta-D-glucuronide is decreased with increasing NaCl concentrations, and 0.4 M NaCl produces 50% inhibition)
Inhibitors (-): NaCl (between 0.075 and 0.25 M, the activity is decreased with increasing NaCl concentration. Above 0.25 M, the enzyme shows no activity. The activity of beta-glucuronidase acting on p-nitrophenyl-beta-D-glucuronide is decreased with increasing NaCl concentrations, and 0.4 M NaCl produces 50% inhibition); saccharo-1,4-lactone
KM: 6.3 mM for chondroitin (pH 5.0, 37°C)
Specific activity: 0.127 µmol/min/mg (beta-glucuronidase acting on chondroitin)
Source tissue: liver
Subunits: x * 75000, SDS-PAGE, beta-glucuronidase acting on p-nitrophenyl-beta-D-glucuronide; beta-glucuronidase acting on chondroitin yields several protein bands on SDS-PAGE, no protein band with a MW of 75000 Da
Molecular weight: 75000 Da (x * 75000, SDS-PAGE, beta-glucuronidase acting on p-nitrophenyl-beta-D-glucuronide); 130000 Da (gel filtration, beta-glucuronidase acting on chondroitin); 280000-300000 Da (gel filtration, beta-glucuronidase acting on p-nitrophenyl-beta-D-glucuronide)
pH optimum: 4.5 (beta-glucuronidase acting on p-nitrophenyl-beta-D-glucuronide); 5 (beta-glucuronidase acting on chondroitin)
pH range: 3-5 (pH 3.0: about 50% of maximal activity, pH 5.0: about 70% of maximal activity, beta-glucuronidase acting on p-nitrophenyl-beta-D-glucuronide); 4-5.5 (pH 4.0: about 45% of maximal activity, pH 5.5: about 90% of maximal activity, pH 6.0: no activity, beta-glucuronidase acting on chondroitin)
Stability: the enzyme acting on chondroitin is less stable than enzyme acting on p-nitrophenylphosphate
Storage: -20°C, enzyme acting on chondroitin retains high level of activity for at least 1 month
Purification: 2 different exo-beta-glucuronidases: a beta-glucuronidase acting on p-nitrophenyl-beta-D-glucuronide and a beta-glucuronidase acting on chondroitin
Names used: exo-beta-glucuronidase

Islam, M.R.; Tomatsu, S.; Shah, G.N.; Grubb, J.H.; Jain, S.; Sly, W.S. Active site residue of human beta-glucuronidase. Evidence for Glu540 as the nucleophile and Glu451 as the acid-base residue (1999), J. Biol. Chem., 274, 23451-23455.
Organisms: Homo sapiens
Substrates and products: 4-methylumbelliferyl-beta-D-glucuronide + H2O -> 4-methylumbelliferone + D-glucuronic acid
Activators (+): azide (50 mM-0.5 M, stimulation of mutant enzyme E451A)
Inhibitors (-): azide (50 mM, 70% loss of activity of wild-type enzyme and mutant enzyme E451A. 50 mM-0.5 M, stimulation of mutant enzyme E451A. 1 mM, inhibition of wild-type enzyme and mutant enzyme E451A)
KM: 1.2 mM for 4-methylumbelliferyl-beta-D-glucuronide (37°C, pH 5.0, mutant enzyme E540A); 1.33 mM for 4-methylumbelliferyl-beta-D-glucuronide (37°C, pH 4.0-5.0, mutant enzyme E451A); 1.67 mM for 4-methylumbelliferyl-beta-D-glucuronide (37°C, mutant enzyme Y540A); 2.76 mM for 4-methylumbelliferyl-beta-D-glucuronide (37°C, pH 4.5, wild-type enzyme)
kcat: 0.004 s-1 for 4-methylumbelliferyl-beta-D-glucuronide (37°C, pH 5.0, mutant enzyme E540A); 0.015 s-1 for 4-methylumbelliferyl-beta-D-glucuronide (37°C, pH 4.0-5.0, mutant enzyme E451A); 0.2 s-1 for 4-methylumbelliferyl-beta-D-glucuronide (37°C, mutant enzyme Y540A); 276 s-1 for 4-methylumbelliferyl-beta-D-glucuronide (37°C, pH 4.5, wild-type enzyme)
Localisation: extracellular
Source tissue: culture medium
Variants: D207A (4.9% of the wild-type activity is expressed in COS cells); E451A (0.6% of the wild-type activity is expressed in COS cells, tetrameric enzyme, ratio of turnover number to KM-value is decreased 9100fold as compared to wild-type enzyme. Mutant enzyme E541A is inactivated at a faster rate than the wild-type enzyme, and is completely inactivated within 30 min. 50 mM azide causes 70% loss of activity of wild-type enzyme and mutant enzyme E451A. 50 mM-0.5 M stimulates mutant enzyme E451A. 1 mM inhibits wild-type enzyme and mutant enzyme E451A); E451Q (5.9% of the wild-type activity is expressed in COS cells); E515A (no activity is expressed in COS cells); E540A (no activity is expressed in COS cells, tetrameric enzyme, ratio of turnover number to KM-value is decreased 33000 fold as compared to wild-type enzyme, optimal pH is 5.0 instead of 4.5 for the wild-type enzyme. Mutant enzyme is inactivated at a faster rate than the wild-type enzyme at 68°C); E540D (no activity is expressed in COS cells); E540Q (0.3% of the wild-type activity is expressed in COS cells); Y504A (1.4% of the wild-type activity is expressed in COS cells, tetrameric enzyme, the ratio of turnover number to KM-value is decreased 830fold as compared to wild-type enzyme. Mutant enzyme is as stable as the wild-type enzyme at 68°C); Y504F (2.3% of the wild-type activity is expressed in COS cells); Y504H (0.6% of the wild-type activity is expressed in COS cells); Y508A (no activity is expressed in COS cells)
pH optimum: 4-5 (mutant enzyme E451A); 4.5 (wild-type enzyme); 5 (mutant enzyme E540A)
Thermal stability: 68 °C (pH 7.5, 75 mM NaCL and 5 mg/ml bovine serum albumin, 2 h: less than 40% inactivation of wild-type enzyme, mutant enzyme Y504A is as stable as the wild-type enzyme, mutant enzyme E540A is inactivated at a faster rate than the wild-type enzyme, mutant enzyme E541A is completely inactivated within 30 min)
Cloning: wild-type and mutant enzymes expressed COS cells and GUSB-deficient fibroblasts from the SV40 late promoter in vector pJC119
Names used: hGUSB

Sperker, B.; Mürdter, T.E.; Schick, M.; Eckhardt, K.; Bosslet, K.; Kroemer, H.K. Interindividual variability in expression and activity of human beta-glucuronidase in liver and kidney: consequences for drug metabolism (1997), J. Pharmacol. Exp. Ther., 281, 914-920.
Organisms: Homo sapiens
Substrates and products: 4-methylumbelliferyl-beta-D-glucuronide + H2O -> 4-methylumbelliferone + D-glucuronic acid
Inhibitors (-): estradiol 3-glucuronide; glycyrrhizin; paracetamol glucuronide
Ki: 0.47 mM for glycyrrhizin (enzyme from liver); 0.57 mM for glycyrrhizin (enzyme from kidney); 0.9 mM for estradiol 3-glucuronide (enzyme from liver); 1.2 mM for estradiol 3-glucuronide (enzyme from kidney); 1.6 mM for paracetamol glucuronide (enzyme from liver); 2 mM for paracetamol glucuronide (enzyme from kidney)
KM: 1.04 mM for 4-methylumbelliferyl-beta-D-glucuronide (enzyme from kidney); 1.32 mM for 4-methylumbelliferyl-beta-D-glucuronide (enzyme from liver)
Source tissue: kidney (high varability in the expression); liver (high varability in the expression)
Application: medicine (a high varability in the expression of beta-Glc in human liver and kidney. Therefore cleavage of drug glucuronides that accumulate during chronic therapy or are used as prodrugs can show a wide interindividual variability in humans, which might result in variable response to drugs)
Names used: beta-Gluc; beta-glucuronidase

Langlois, V.; Parisot, J.; Bonnet, V.; Rabiller, C. Transfer activity of bovine liver beta-glucuronidase: synthesis of disaccharides containing a beta-D-glucopyranuronate unit (2002), Tetrahedron, 13, 2369-2373.
Organisms: Bos taurus
Substrates and products: 4-nitrophenyl beta-D-glucopyranosiduronic acid + 4-nitrophenyl beta-D-glucopyranosiduronic acid -> 4-nitrophenol + 4-nitrophenyl 3-O-beta-D-glucopyranuronosyl-beta-D-glucopyranosiduronic acid + 4-nitrophenyl 2-O-beta-D-glucopyranuronosyl-beta-D-glucopyranosiduronic acid (the enzyme shows transglucuronidation activity: when sodium (p-nitrophenyl beta-D-glucopyranoside)uronate is used as an acceptor and as a donor, sodium (sodium beta-D-glucopyranosyluronate)-(1-3)-(p-nitrophenyl beta-D-glucopyranosid)uronate and sodium (sodium beta-D-glucopyranosyluronate)-(1-2)-(p-nitrophenyl beta-D-glucopyranosid)uronate are obtained in yields of 18% and 15% respectively); sodium (p-nitrophenyl beta-D-glucopyranoside)uronate + p-nitrophenyl alpha-D-galactopyranoside -> p-nitrophenyl (sodium beta-D-glucopyranosyluronate)-(1-4)-alpha-D-galactopyranoside + p-nitrophenyl (sodium beta-D-glucopyranosyluronate)-(1-2)-alpha-D-galactopyranoside (the enzyme shows transglucuronidation activity: when (p-nitrophenyl beta-D-glucopyranoside)uronate is used as a donor and p-nitrophenyl alpha-D-galactopyranoside is used as an acceptor, p-nitrophenyl (sodium beta-D-glucopyranosyluronate)-(1-4)-alpha-D-galactopyranoside and p-nitrophenyl (sodium beta-D-glucopyranosyluronate)-(1-2)-alpha-D-galactopyranoside are synthesized in yields of 16% and 21% respectively)
Source tissue: liver

Hoja-Lukowicz, D.; Butters, T.D.; Litynska, A. Characterization of the oligosaccharide component of microsomal beta-glucuronidase from rat liver (2004), Biochimie, 86, 363-372.
Organisms: Rattus norvegicus
Protein: male Wistar rats
Localisation: microsome
Source tissue: liver
Post-translational modification: glycoprotein (analysis by hydrazinolysis and labeling, 80% N-glycosylation, analysis of oligosaccharides components of the microsomal enzyme, mainly branched bi- and triantennary complex type glycans, 20% O-glycosylation with major species being Galbeta(1,3)GalNAc, detailed overview)
Subunits: x * 78000, SDS-PAGE
Molecular weight: 78000 Da (x * 78000, SDS-PAGE)
Purification: from liver microsomes by calcium precipitation, immunoaffinity chromatography, preparative PAGE, gel filtration, and anion exchange chromatography to homogeneity

Salleh, H.M.; Muellegger, J.; Reid, S.P.; Chan, W.Y.; Hwang, J.; Warren, R.A.; Withers, S.G. Cloning and characterization of Thermotoga maritima beta-glucuronidase (2005), Carbohydr. Res., 341, 49-59.
Organisms: Thermotoga maritima, Thermotoga maritima MSB8 / DSM 3109 / ATCC 43589
Protein: TM_1062 (Q9X0F2) (gene TM1062) [Thermotoga maritima, Thermotoga maritima MSB8 / DSM 3109 / ATCC 43589]
Reaction and mechanism: a beta-D-glucuronoside + H2O = D-glucuronate + an alcohol (reaction mechanism, active site with catalytic nucleophile E576, residue E383 is also involved in catalysis) [Thermotoga maritima]
Substrates and products: 4-nitrophenyl beta-D-galactosiduronide + H2O -> 4-nitrophenol + beta-D-galactosiduronic acid (32% of the activity with 4-nitrophenyl beta-D-glucuronide) [Thermotoga maritima, Thermotoga maritima MSB8 / DSM 3109 / ATCC 43589]; 4-nitrophenyl beta-D-glucoside + H2O -> 4-nitrophenol + beta-D-glucose (low activity) [Thermotoga maritima, Thermotoga maritima MSB8 / DSM 3109 / ATCC 43589]; 4-nitrophenyl beta-D-glucuronide + H2O -> 4-nitrophenol + beta-D-glucuronic acid (best substrate) [Thermotoga maritima, Thermotoga maritima MSB8 / DSM 3109 / ATCC 43589]
Inhibitors (-): 2-deoxy-2-fluoro-beta-D-glucosyluronic acid fluoride (inactivation the recombinant His6-tagged enzyme) [Thermotoga maritima]; azide [Thermotoga maritima]; D-saccharic acid 1,4-lactone (competitive, protects the enzyme against inactivation by 2-deoxy-2-fluoro-beta-D-glucosyluronic acid fluoride) [Thermotoga maritima]
Ki: 0.024 mM for D-saccharic acid 1,4-lactone (pH 6.5, 75°C, recombinant His6-tagged enzyme) [Thermotoga maritima]
KM: kinetics of mutant enzymes, overview [Thermotoga maritima]; 0.152 mM for 4-nitrophenyl beta-D-glucuronide (pH 6.5, 75°C, recombinant His6-tagged enzyme) [Thermotoga maritima]; 3.06 mM for 4-nitrophenyl beta-D-galactosiduronide (pH 6.5, 75°C, recombinant His6-tagged enzyme) [Thermotoga maritima]; 145 mM for 4-nitrophenyl beta-D-glucoside (pH 6.5, 75°C, recombinant His6-tagged enzyme) [Thermotoga maritima]
kcat: 9 s-1 for 4-nitrophenyl beta-D-glucoside (pH 6.5, 75°C, recombinant His6-tagged enzyme) [Thermotoga maritima]; 29 s-1 for 4-nitrophenyl beta-D-glucuronide (pH 6.5, 65°C, recombinant His6-tagged enzyme) [Thermotoga maritima]; 68 s-1 for 4-nitrophenyl beta-D-glucuronide (pH 6.5, 75°C, recombinant His6-tagged enzyme) [Thermotoga maritima]; 443 s-1 for 4-nitrophenyl beta-D-galactosiduronide (pH 6.5, 75°C, recombinant His6-tagged enzyme) [Thermotoga maritima]
Variants: E383A (site-directed mutagenesis, the mutant enzyme shows reduced activity and similar thermal stability at 85°C compared to the wild-type enzyme) [Thermotoga maritima]; E383Q (site-directed mutagenesis, the mutant enzyme shows reduced activity and thermal stability at 85°C compared to the wild-type enzyme) [Thermotoga maritima]; E476A (site-directed mutagenesis, the mutant enzyme shows increased thermal stability at 85°C compared to the wild-type enzyme) [Thermotoga maritima]
Subunits: x * 66000, recombinant His6-tagged enzyme, SDS-PAGE [Thermotoga maritima]
Molecular weight: 66000 Da (x * 66000, recombinant His6-tagged enzyme, SDS-PAGE) [Thermotoga maritima]
pH optimum: 6.5 [Thermotoga maritima]
pH range: 4.5-7.5 [Thermotoga maritima]
Thermal stability: 85 °C (recombinant His6-tagged enzyme, half-life is 3 h) [Thermotoga maritima]
Cloning: gene TM1062, DNA and amino acid sequence determination and analysis, expression of His6-tagged enzyme in Escherichia coli strain GMS407 [Thermotoga maritima]
Purification: recombinant His6-tagged enzyme from Escherichia coli strain GMS407 by metal affinity chromatography to homogeneity [Thermotoga maritima]

Geddie, M.L.; Matsumura, I. Rapid evolution of beta-glucuronidase specificity by saturation mutagenesis of an active site loop (2004), J. Biol. Chem., 279, 26462-26468.
Organisms: Escherichia coli
Protein: gene gusA
Substrates and products: 4-nitrophenyl beta-D-glucuronide + H2O -> 4-nitrophenol + beta-D-glucuronic acid; 4-nitrophenyl beta-D-xylopyranoside + H2O -> 4-nitrophenol + beta-D-xylopyranose (preferred substrate)
KM: kinetics of mutant enzymes, overview; 0.2 mM for 4-nitrophenyl beta-D-xylopyranoside (wild-type enzyme); 0.36 mM for 4-nitrophenyl beta-D-glucuronide (wild-type enzyme)
kcat: 0.001 s-1 for 4-nitrophenyl beta-D-glucuronide (wild-type enzyme); 68 s-1 for 4-nitrophenyl beta-D-xylopyranoside (wild-type enzyme)
Variants: D531E/S557V/N566S/G601S (saturation mutagenesis, mutant 1.13, altered substrate specificity compared to the wild-type enzyme); rapid evolution of beta-glucuronidase specificity by saturation mutagenesis of an active site loop, DNA shuffling of point mutations, construction of diverse mutants with mutation of residues 557, 566, and 568, the mutants show increased activity with beta-D-xylopyranoside and reduced activity with beta-D-glucuronide, overview; S22N/G81S/K257E/T509A/S557P/N566S/K568Q/Q598R/stop604W (saturation mutagenesis, mutant 1.15, altered substrate specificity compared to the wild-type enzyme); S557I/N566A/K568R/A580V (saturation mutagenesis, mutant 1.16, altered substrate specificity compared to the wild-type enzyme); S557Q/N566K/K568S/Q598stop (saturation mutagenesis, mutant 1.2, altered substrate specificity compared to the wild-type enzyme); V473A/S557P/N566S/K568Q (saturation mutagenesis, mutant 4.7, altered substrate specificity compared to the wild-type enzyme)
pH optimum: 7.6 (assay at)
Cloning: gene gusA, expression of His-tagged wild-type and mutant enzymes in Escherichia coli
Purification: recombinant His-tagged wild-type and mutant enzymes from Escherichia coli by nickel affinity chromatography to homogeneity
Names used: GUS

Grace, P.B.; Teale, P. Purification of the crude solution from Helix pomatia for use as beta-glucuronidase and aryl sulfatase in phytoestrogen assays (2006), J. Chromatogr. B, 832, 158-161.
Organisms: Helix pomatia
Substrates and products: substrate specificity with flavonoids and phytoestrogens of crude and purified enzyme from digestive juice, overview
Specific activity: activities of crude and purified enzyme from digestive juice
Localisation: extracellular (digestive juice, composition of the digestive juice containing enzyme and phytoestrogen compounds, overview)
Purification: native enzyme from digestive juice by ion exchange chromatography on a resin containing a polymeric sorbent
Application: analysis (the enzyme is useful in analysis of phytoestrogens and related compounds in human biofluids, e.g. urine); diagnostics (the enzyme is useful in analysis of phytoestrogens and related compounds in human biofluids, e.g. urine)

Park, H.; Kim, N.; Han, M.J.; Bae, E.; Kim, D. Purification and characterization of two novel beta-D-glucuronidases converting glycyrrhizin to 18beta-glycyrrhetinic acid-3-O-beta-D-glucuronide from Streptococcus LJ-22 (2005), J. Microbiol. Biotechnol., 15, 792-799.
Organisms: Streptococcus sp., Streptococcus sp. LJ-22
Protein: isolated from human intestinal microflora, two isozymes I and II [Streptococcus sp., Streptococcus sp. LJ-22]
Substrates and products: glycyrrhizin + H2O -> 18beta-glycyrrhetinic acid-3-O-beta-D-glucuronide + beta-D-glucuronic acid (specific substrate of isozymes I and II) [Streptococcus sp., Streptococcus sp. LJ-22]; no activity of isozymes I and II with 4-nitrophenyl beta-D-glucuronide, baicalin, and 18beta-glycyrrhetinic acid-3-O-beta-D-glucuronide [Streptococcus sp., Streptococcus sp. LJ-22]
Inhibitors (-): 4-chloromercuriphenylsulfonic acid (inhibition of isozymes I and II) [Streptococcus sp.]; Cu2+ (inhibition of isozymes I and II) [Streptococcus sp.]
Specific activity: 0.137 µmol/min/mg (purified isozyme I) [Streptococcus sp.]; 0.19 µmol/min/mg (purified isozyme II) [Streptococcus sp.]
Subunits: dimer (2 * 67000, isozymes I and II, SDS-PAGE) [Streptococcus sp.]
Molecular weight: 67000 Da (2 * 67000, isozymes I and II, SDS-PAGE) [Streptococcus sp.]; 140000 Da (isozymes I and II, gel filtration) [Streptococcus sp.]
pH optimum: 6.5 (purified isozyme II) [Streptococcus sp.]; 7 (purified isozyme I) [Streptococcus sp.]
Purification: native isozymes I and II to homogeneity by ammonium sulfate fractionation, hydrophobic interaction, ion exchange, and hydroxyapatite chromatographies, and glycyrrhizin affinity chromatography [Streptococcus sp.]

Beaud, D.; Tailliez, P.; Anba-Mondoloni, J. Genetic characterization of the beta-glucuronidase enzyme from a human intestinal bacterium, Ruminococcus gnavus (2005), Microbiology, 151, 2323-2330.
Organisms: [Ruminococcus] gnavus, [Ruminococcus] gnavus E1
Protein: uidA (Q6W7J7) (isolated from human intestinal microflora, gene uidA) [[Ruminococcus] gnavus, [Ruminococcus] gnavus E1]
Substrates and products: 4-nitrophenyl beta-D-glucuronide + H2O -> 4-nitrophenol + beta-D-glucuronic acid [[Ruminococcus] gnavus, [Ruminococcus] gnavus E1]
Specific activity: 0.08 µmol/min/mg (activity in crude cell extract from cell after growth for 9 h, activity-growth curve) [[Ruminococcus] gnavus]
Source tissue: activity during cell growth [[Ruminococcus] gnavus]
pH optimum: 6.8 (assay at) [[Ruminococcus] gnavus]
Temperature optimum: 37 °C (assay at) [[Ruminococcus] gnavus]
Cloning: gene uidA, DNA and amino acid sequence determination and analysis, genetic organization, expression analysis, expression in Escherichia coli strain TG1 mutant with inactivated endogenous enzyme activity, complementation of enzyme-deficient Escherichia coli strain [[Ruminococcus] gnavus]

Pereira, W.O.; Cruz, A.K.; Albuquerque, E.M.; Santos, E.A.; Oliveira, A.S.; Sales, M.P.; Oliveira, F.W. Purification and characterization of a beta-glucuronidase present during embryogenesis of the mollusk Pomacea sp. (2005), Protein Pept. Lett., 12, 695-700.
Organisms: Pomacea sp.
Natural substrates and products: the enzyme is involved in glycosaminoglycan metabolism
Substrates and products: exoglucuronidase
Metals and ions: Mg2+ (activates)
Inhibitors (-): D-saccharic acid 1,4-lactone
Source tissue: egg (the enzyme is present during embryogenesis); embryo (the enzyme is present during embryogenesis)
Subunits: dimer (2 * 90000)
Molecular weight: 90000 Da (2 * 90000); 180000 Da
pH optimum: 4
Temperature optimum: 60 °C
Purification: native enzyme from eggs, by ammonium sulfate fractionation, anion exchange chromatography, and heparin affinity chromatography

Lee, K.T.; Chen, S.C.; Chiang, B.L.; Yamakawa, T. Heat-inducible production of beta-glucuronidase in tobacco hairy root cultures (2007), Appl. Microbiol. Biotechnol., 73, 1047-1053.
Organisms: Nicotiana tabacum
Substrates and products: 4-methylumbelliferyl-beta-D-glucuronide + H2O -> 4-methylumbelliferone + D-glucuronic acid
Source tissue: hair root
Cloning: expressed in Escherichia coli strain JM109
Names used: GUS

Krahulec, J.; Krahulcova, J. Characterization of the new beta-glucuronidase from Streptococcus equi subsp. zooepidemicus (2007), Appl. Microbiol. Biotechnol., 74, 1016-1022.
Organisms: Streptococcus equi
Protein: subspecies Streptococcus equi zooepidemicus
Substrates and products: 4-nitrophenyl beta-D-glucuronide + H2O -> 4-nitrophenol + D-glucuronic acid
Metals and ions: Na+, K+, Mg2+, Mn2+, and Ca2+ increase the activity but with no significance
Specific activity: 117 µmol/min/mg (purified recombinant enzyme, at pH 7.0 and 37°C); 160 µmol/min/mg (purified recombinant enzyme, at pH 5.6 and 37°C); 270 µmol/min/mg (purified recombinant enzyme, at pH 7.0 and 52°C)
Localisation: cytoplasm
pH optimum: 5.6
Temperature optimum: 52 °C
Cloning: expressed in Escherichia coli strain Origami B(DE3)

Kim, S.S.; Shin, D.I.; Park, H.S. Transient beta-glucuronidase expression in lily (Lilium longflorum L.) pollen via wounding-assisted Agrobacterium-mediated transformation (2007), Biotechnol. Lett., 29, 965-969.
Organisms: Lilium longiflorum
Protein: cultivar Georgia
Substrates and products: 4-methylumbelliferyl-beta-D-glucuronide + H2O -> 4-methylumbelliferone + D-glucuronic acid
Source tissue: pollen
Names used: GUS

Chen, K.C.; Cheng, T.L.; Leu, Y.L.; Prijovich, Z.M.; Chuang, C.H.; Chen, B.M.; Roffler, S.R. Membrane-localized activation of glucuronide prodrugs by beta-glucuronidase enzymes (2007), Cancer Gene Ther., 14, 187-200.
Organisms: Escherichia coli, Homo sapiens, Mus musculus
pH optimum: 4-4.5 [Mus musculus, Homo sapiens]; 7 [Escherichia coli]
Cloning: expressed in 3T3 fibroblasts and EJ carcinoma cells [Mus musculus, Escherichia coli, Homo sapiens]
Names used: betaG [Mus musculus, Escherichia coli, Homo sapiens]

Callanan, M.J.; Russell, W.M.; Klaenhammer, T.R. Modification of Lactobacillus beta-glucuronidase activity by random mutagenesis (2007), Gene, 389, 122-127.
Organisms: Lactobacillus gasseri, Lactobacillus gasseri ATCC 33323
Protein: gusA (Q9AHJ8) (strain ATCC33323) [Lactobacillus gasseri, Lactobacillus gasseri ATCC 33323]
Substrates and products: 4-nitrophenyl beta-D-glucuronide + H2O -> 4-nitrophenol + D-glucuronic acid [Lactobacillus gasseri, Lactobacillus gasseri ATCC 33323]
Variants: D524G (mutant shows increased activity in neutral pH ranges) [Lactobacillus gasseri]; D573A (mutant shows increased activity in neutral pH ranges) [Lactobacillus gasseri]
pH optimum: 5 [Lactobacillus gasseri]
pH range: 6-7 (activity is limited in neutral pH ranges of 6-7) [Lactobacillus gasseri]
Cloning: expressed in Escherichia coli [Lactobacillus gasseri]
Names used: GusA [Lactobacillus gasseri]

Matsushita-Oikawa, H.; Komatsu, M.; Iida-Tanaka, N.; Sakagami, H.; Kanamori, T.; Matsumoto, I.; Seno, N.; Ogawa, H. Novel carbohydrate-binding activity of bovine liver beta-glucuronidase toward lactose/N-acetyllactosamine sequences (2006), Glycobiology, 16, 891-901.
Organisms: Bos taurus
Substrates and products: 4-nitrophenyl beta-D-glucuronide + H2O -> 4-nitrophenol + D-glucuronic acid
Activators (+): lactose (uncompetitive activator)
Source tissue: liver
Molecular weight: 160000 Da (SDS-PAGE)
Purification: lactamyl-Sepharose column chromatography
Names used: BLG

Xiong, A.S.; Peng, R.H.; Zhuang, J.; Liu, J.G.; Xu, F.; Cai, B.; Guo, Z.K.; Qiao, Y.S.; Chen, J.M.; Zhang, Z.; Yao, Q.H. Directed evolution of beta-galactosidase from Escherichia coli into beta-glucuronidase (2007), J. Biochem. Mol. Biol., 40, 419-425.
Organisms: Escherichia coli
Substrates and products: o-nitrophenyl-beta-D-glucuronide + H2O -> o-nitrophenol + D-glucuronic acid; p-nitrophenyl-beta-D-glucuronide + H2O -> p-nitrophenol + D-glucuronic acid
Variants: L527I/M543I (158% increased activity compared to the wild type enzyme); S193N/G466A/Q951R (212% increased activity compared to the wild type enzyme); S193N/T266A/Q267R/Q626R (167% increased activity compared to the wild type enzyme); S193N/V411A/D448G (172% increased activity compared to the wild type enzyme); T266A/Q267R/Q626R (137% increased activity compared to the wild type enzyme)
Cloning: expressed in Escherichia coli DH5alpha cells
Purification: nickel chelate affinity chromatography

Holler, C.; Vaughan, D.; Zhang, C. Polyethyleneimine precipitation versus anion exchange chromatography in fractionating recombinant beta-glucuronidase from transgenic tobacco extract (2007), J. Chromatogr. A, 1142, 98-105.
Organisms: Nicotiana tabacum
Substrates and products: 4-nitrophenyl beta-D-glucuronide + H2O -> 4-nitrophenol + D-glucuronic acid
Source tissue: leaf
Purification: DEAE Sepharose Fast Flow column chromatography and polyethyleneimine gel filtration
Names used: GUS

Kuo, C.Y.; Huang, C.T. A reliable transformation method and heterologous expression of beta-glucuronidase in Lentinula edodes (2008), J. Microbiol. Methods, 72, 111-115.
Organisms: Lentinula edodes, Lentinula edodes LD 106
Substrates and products: 4-methylumbelliferyl-beta-D-glucuronide + H2O -> 4-methylumbelliferone + D-glucuronic acid [Lentinula edodes, Lentinula edodes LD 106]
Specific activity: 0.000144 µmol/min/mg (at pH 7.0 and 37°C) [Lentinula edodes]
Source tissue: mycelium [Lentinula edodes]
Cloning: expressed in Escherichia coli [Lentinula edodes]
Names used: GUS [Lentinula edodes]

Sudan, C.; Prakash, S.; Bhomkar, P.; Jain, S.; Bhalla-Sarin, N. Ubiquitous presence of beta-glucuronidase (GUS) in plants and its regulation in some model plants (2006), Planta, 224, 853-864.
Organisms: Arabidopsis thaliana, Brassica juncea, Nicotiana tabacum, Oryza sativa, Zea mays
Protein: ecotype Columbia [Arabidopsis thaliana]; cultivar Pusa Basmati [Oryza sativa]; cultivar Sathi [Zea mays]
Substrates and products: 4-methylumbelliferyl-beta-D-glucuronide + H2O -> 4-methylumbelliferone + D-glucuronic acid [Zea mays, Nicotiana tabacum, Arabidopsis thaliana, Oryza sativa, Brassica juncea]
Inhibitors (-): 1,4-D-glucarolactone (specific reversible inhibition) [Arabidopsis thaliana, Nicotiana tabacum, Oryza sativa, Zea mays]
Source tissue: leaf [Zea mays, Nicotiana tabacum, Arabidopsis thaliana, Oryza sativa]; root [Zea mays, Nicotiana tabacum, Arabidopsis thaliana, Oryza sativa, Brassica juncea]; seedling [Zea mays, Nicotiana tabacum, Arabidopsis thaliana, Oryza sativa]; stem [Zea mays, Nicotiana tabacum, Arabidopsis thaliana, Oryza sativa]
pH optimum: 4 [Zea mays, Nicotiana tabacum, Arabidopsis thaliana, Oryza sativa]
pH range: 3-5 [Zea mays, Nicotiana tabacum, Arabidopsis thaliana, Oryza sativa]
Names used: GUS [Zea mays, Nicotiana tabacum, Arabidopsis thaliana, Oryza sativa, Brassica juncea]

Grubb, J.H.; Vogler, C.; Levy, B.; Galvin, N.; Tan, Y.; Sly, W.S. Chemically modified beta-glucuronidase crosses blood-brain barrier and clears neuronal storage in murine mucopolysaccharidosis VII (2008), Proc. Natl. Acad. Sci. USA, 105, 2616-2621.
Organisms: Homo sapiens
Substrates and products: 4-methylumbelliferyl-beta-D-glucuronide + H2O -> 4-methylumbelliferone + D-glucuronic acid
Subunits: homotetramer (4 * 75000, SDS-PAGE)
Molecular weight: 75000 Da (4 * 75000, SDS-PAGE); 300000 Da (SDS-PAGE)
Thermal stability: 65 °C (retains 90% of initial activity after 3 h at 65°C)
Purification: Blue Sepharose FF column chromatography, phenyl-Sepharose high-Sub FF column chromatography, DEAE-Sephacel column chromatography
Names used: GUS